The roles played by the TCA cycle and the Warburg effect in gastrointestinal cancers and normal tissues
Analysis of Key Genes Regulating the Warburg Effect in Patients with Gastrointestinal Cancers and Selective Inhibition of This Metabolic Pathway in Liver Cancer Cells. Xinyue Zhang, et al. Onco Targets Ther. 2020;13:7295-7304. PMC7394593, F1

Schematic illustration of the roles played by the TCA cycle and the Warburg effect in gastrointestinal cancers and normal tissues. Normal tissues: The TCA cycle incorporates glucose metabolic products and transform them. Tumors: Under the influence of the Warburg effect, glucose metabolism is predominantly shunted towards pyruvate and lactic acid. PIM1, PI3K/AKT and HBO1 directly promote the conversion of glucose into G-6-P. PFKFB4 enhances the conversion of F-6-P into F-1, 6-DP. With the exception of BRD7, multiple factors can promote the production of lactic acid by LDHA.

Automatic matches of the figure's words to Homo sapiens gene names (unchecked): MDH1, FH, CGA, OGDH, PFKP, PFKFB4, CUEDC2, HMGB2, LDHA, BRD7
